Caption: Metabolic pathway of 2,3-butanediol synthesis in B. licheniformis WX-02 (modified based on [, , , ]). ALS α-acetolactate synthase, ALDC α-acetolactate decarboxylase, BDH 2,3-butanediol dehydrogenase, AAS acetylacetoin synthase, AAR acetylacetoin reductase, DR diacetyl reductase, AoDH ES acetoin dehydrogenase enzyme system. The solid arrows indicate the reactions; the dashed arrows indicate the regulatory events; the dashed square marks the hypothetical 2,3-butandiol cycle; the crosses indicate the disruption of the target pathways in this work
Paper: Engineering Bacillus licheniformis for the production of meso-2,3-butanediol. Yimin Qiu, et al. Biotechnol Biofuels. 2016;9:117. PMC4890260, F1
Pathway figure: Metabolic pathway of 2,3-butanediol synthesis in B
